Receptor: ALK
Organism: Homo sapiens
Protein name: ALK tyrosine kinase receptor

Ligands in cell-cell communication lists:
MDK (Midkine): listed by Baccin 2019 (via LIANA), CellChatDB (via LIANA), CellChatDB v2, CellPhoneDB (via LIANA), CellPhoneDB v5, CellTalkDB, Cellinker (via LIANA), ConnectomeDB2025, EMBRACE (via LIANA), HPMR (via LIANA), ICELLNET v2, LIANA consensus, LRdb, NicheNet v1, NicheNet v2, OmniPath ligrecextra, Qiao 2014, Ramilowski 2015, connectomeDB2020, iTALK; MK signalling; secreted signaling; Signaling by Midkine; ligand-receptor; secreted ligand; literature supported; stimulation; PMID 19459784, 12122009, 23331499
PTN (Pleiotrophin): listed by Baccin 2019 (via LIANA), CellChatDB (via LIANA), CellChatDB v2, CellPhoneDB (via LIANA), CellPhoneDB v5, CellTalkDB, Cellinker (via LIANA), ConnectomeDB2025, EMBRACE (via LIANA), ICELLNET v2, LIANA consensus, LRdb, NicheNet v1, NicheNet v2, OmniPath ligrecextra, Qiao 2014, Ramilowski 2015, connectomeDB2020, iTALK; PTN signalling; secreted signaling; Signaling by Pleiotrophin; ligand-receptor; secreted ligand; literature supported; predicted; stimulation; PMID 28356350, 25620911, 11278720, 1848244, 23331499, 16713569
ALKAL1 (ALK and LTK ligand 1): listed by CellTalkDB, ConnectomeDB2025, ICELLNET v2, LIANA consensus, NicheNet v2, connectomeDB2020; secreted ligand; PMID 26630010, 26418745, 34646012
ALKAL2 (ALK and LTK ligand 2): listed by CellTalkDB, ConnectomeDB2025, ICELLNET v2, LIANA consensus, NicheNet v2, connectomeDB2020; secreted ligand; PMID 26630010, 26418745, 34646012
INSL6 (Insulin-like peptide INSL6): listed by NicheNet v1, Qiao 2014; predicted
VCL (Vinculin): listed by CellTalkDB, LIANA consensus; PMID 21213368
ADP: listed by MetaLinksDB; metabolite binding; score 979
Adenosine triphosphate: listed by MetaLinksDB; metabolite binding; score 914
Glycerol: listed by MetaLinksDB; metabolite binding; score 841
INSL3 (Insulin-like 3): listed by NicheNet v1; predicted
PIK3CB (Phosphatidylinositol 4,5-bisphosphate 3-kinase catalytic subunit beta isoform): listed by NicheNet v1; predicted
PTPRZ1 (Receptor-type tyrosine-protein phosphatase zeta): listed by NicheNet v2
Polyethylene glycol: listed by MetaLinksDB; metabolite binding; score 818
Sunitinib: listed by MetaLinksDB; metabolite binding; score 868; metabolite inhibition